macrophage stimulating 1 receptor
Class: catalytic receptor
Family: Type X RTKs: HGF (hepatocyte growth factor) receptor family
Genes: human MST1R; mouse Mst1r; rat Mst1r

Ligands:
Endogenous: macrophage stimulating protein 1 [MST1] (non-selective; human)
BMS-777607 (inhibitor, inhibition; pIC50 8.7; human; PMID 19260711)
MK-2461 (inhibitor, inhibition; pIC50 8.1; human; PMID 20145145)
compound 19a [PMID: 30503936] (inhibitor, inhibition; pIC50 8.5; human; PMID 30503936)
compound 8i [PMID: 22765894] (inhibitor, inhibition; pIC50 6.9; human; PMID 21613405)
merestinib (inhibitor, inhibition; pIC50 7.9; human; PMID 23275061)